# mediator of RNA polymerase II transcription subunit 13
KEGG ortholog K15164
Symbol: MED13

Pathways:
  Thyroid hormone signaling pathway (map04919)

Diseases:
  Autosomal dominant intellectual developmental disorder (H00773)
  Syndromic intellectual developmental disorder (H02463)

Functional classification:
  KEGG Orthology (KO) > Brite Hierarchies > Protein families: genetic information processing > Transcription machinery
  Transcription machinery > Eukaryotic type > RNA polymerase II system > Mediator complex > CDK-module

Genes in model organisms:
  Homo sapiens (human): MED13L, MED13
  Mus musculus (house mouse): Med13, Med13l
  Drosophila melanogaster (fruit fly): skd
  Caenorhabditis elegans (nematode): let-19
  Arabidopsis thaliana (thale cress): GCT
  Rattus norvegicus (rat): Med13, Med13l
  Danio rerio (zebrafish): med13a, med13b
  Oryza sativa japonica (Japanese rice): 4338949

Cross-references:
  GO: 0030374 0042809 0046966

References:
  Baek HJ et al. Human Mediator enhances basal transcription by facilitating recruitment of transcription factor IIB during preinitiation complex assembly. J Biol Chem 281:15172-81 (2006) doi:10.1074/jbc.M601983200
